Organism: Escherichia coli K-12 MG1655
Source: EcoCyc 27.1

Reactions in order:
1. H+ + 2 pyruvate => (S)-2-acetolactate + CO2 (EC 2.2.1.6)
   enzyme: acetolactate synthase, encoded by ilvH (b0078) + ilvI (b0077); cofactors: thiamine diphosphate, FAD, Mg2+; inhibited by L-isoleucine, L-valine, sulfometuron methyl, L-leucine; Km pyruvate 6000 µM; evidence: experimental, PMID 2675968
   enzyme: acetolactate synthase, encoded by ilvN (b3670) + ilvB (b3671); cofactors: FAD, thiamine diphosphate, Mg2+; inhibited by 2-oxobutanoate, L-valine, L-leucine, L-lysine; Km pyruvate 4800 µM; evidence: experimental, PMID 16326011. Note: The Ki for L-valine is 78 µM [PMID 16326011].
   enzyme: acetolactate synthase, encoded by ilvM (b3769) + ilvG (G8221); cofactors: FAD, thiamine diphosphate; inhibited by glyoxylate, sulfometuron methyl; evidence: experimental, PMID 9581571
2. (S)-2-acetolactate + NADPH + H+ => (2R)-2,3-dihydroxy-3-methylbutanoate + NADP+ (EC 1.1.1.86)
   enzyme: (2R)-2,3-dihydroxy-3-methylbutanoate:NADP+ oxidoreductase (isomerizing), encoded by ilvC (b3774); cofactors: Mg2+; inhibited by 2,3-dihydroxy-3-methylbutanoate (noncompetitive), N-hydroxy-N-isopropyloxamate (irreversible), NADP+ (competitive), 2-methylphosphinoyl-2-hydroxyacetate (competitive), 2,3-dihydroxy-3-methylbutanoate, NADP+; Km NADPH 41 µM, pyruvate 1540 µM, (S)-2-acetolactate 250 µM, NADP+ 4.2 µM, NADPH 7.3 µM, (S)-2-acetolactate 14 µM, NADPH 2 µM, NADPH 8.4 µM, NADP+ 65 µM, (S)-2-acetolactate 36 µM; kcat NADPH 3.6 /s, pyruvate 0.021 /s, (S)-2-acetolactate 2.231 /s, NADPH 0.12 /s, NADP+ 0.0516667 /s, (S)-2-acetolactate 1.8 /s, (2R)-2,3-dihydroxy-3-methylbutanoate 0.0042 /s; evidence: experimental, PMID 2653423, 2189496, 9015391, 10024470, 15654896, 23776225, 27136273, 3049163. Note: This is a reversible reaction [PMID 9015391]. The Keq was measured to be 88 (i.e. heavily favoring the forward direction, i.e. production of DMB and NADP+) [PMID 2653423].  NADPH easily inhibits the reverse reaction, being a competitive inhibitor with respect to NADP+ with a Ki of 1.2 µM [PMID 9015391].  This reaction is subject to inhibition by high levels of its own products. Ki values include 1.42 mM and 0.25 mM for NADP+, as well as 0.62 mM and 0.25 mM for 2,3-dihydroxy-isovalerate [PMID 2653423].  2-methylphosphinoyl-2-hydroxyacetic acid is a competitive inhibitor with respect to acetolactate [PMID 3049163].
3. (2R)-2,3-dihydroxy-3-methylbutanoate => 3-methyl-2-oxobutanoate + H2O (EC 4.2.1.9)
   enzyme: 2,3-dihydroxy-isovalerate dehydratase, encoded by ilvD (b3771); cofactors: [4Fe-4S] iron-sulfur cluster; inhibited by NaF, p-chloromercuribenzoate; evidence: experimental, PMID 8325851. Note: A Km of 1.5 has been determined for a racemic mixture of 2,3-dihydroxy-isovalerate isomers [PMID 8325851].
4. 3-methyl-2-oxobutanoate + L-glutamate <=> L-valine + 2-oxoglutarate (EC 2.6.1.42)
   enzyme: valine transaminase, encoded by ilvE (b3770); cofactors: pyridoxal 5'-phosphate; Km 3-methyl-2-oxobutanoate 570 µM, 2-oxoglutarate 1280 µM, L-valine 3130 µM; evidence: experimental, PMID 378964
5. 3-methyl-2-oxobutanoate + acetyl-CoA + H2O => H+ + (2S)-2-isopropylmalate + coenzyme A (EC 2.3.3.13)
   enzyme: 2-isopropylmalate synthase, encoded by leuA (b0074); inhibited by L-leucine; Km (S)-3-methyl-2-oxopentanoate 55 µM, 3-methyl-2-oxobutanoate 182 µM; kcat (S)-3-methyl-2-oxopentanoate 0.018 /s, 3-methyl-2-oxobutanoate 6 /s; evidence: experimental, PMID 14017963, 4570778, 4829932, 19064911. Note: Enzyme assays in [PMID 4829932] were conducted with extracts from E. coli B.  The enzyme assayed in [PMID 19064911] contains the G462D mutation that causes a lack of feedback inhibition by L-leucine. An additional S139G mutation leads to an increase in activity with the alternative substrate (S)-2-keto-3-methylvalerate.
6. (2S)-2-isopropylmalate <=> 2-isopropylmaleate + H2O (EC 4.2.1.33)
   part of the overall reaction (2R,3S)-3-isopropylmalate <=> (2S)-2-isopropylmalate
   enzyme: (2S)-2-isopropylmalate hydro-lyase (2-isopropylmaleate-forming), encoded by leuD (b0071) + leuC (b0072); cofactors: [4Fe-4S] iron-sulfur cluster; inhibited by Cu+; evidence: experimental, PMID 4587614, 17102132, 19416816, 21143317. Note: Experiments in [PMID 4587614] were performed with E. coli B/r strains.
7. 2-isopropylmaleate + H2O <=> (2R,3S)-3-isopropylmalate (EC 4.2.1.33)
   part of the overall reaction (2R,3S)-3-isopropylmalate <=> (2S)-2-isopropylmalate
   enzyme: (2S)-2-isopropylmalate hydro-lyase (2-isopropylmaleate-forming), encoded by leuD (b0071) + leuC (b0072); cofactors: [4Fe-4S] iron-sulfur cluster; inhibited by Cu+; evidence: experimental, PMID 4587614, 17102132, 19416816, 21143317. Note: Experiments in [PMID 4587614] were performed with E. coli B/r strains.
8. (2R,3S)-3-isopropylmalate + NAD+ => (2S)-2-isopropyl-3-oxosuccinate + NADH + H+ (EC 1.1.1.85)
   part of the overall reaction (2R,3S)-3-isopropylmalate + NAD+ => 4-methyl-2-oxopentanoate + CO2 + NADH
   enzyme: 3-isopropylmalate dehydrogenase, encoded by leuB (b0073); cofactors: Mg2+, Mn2+; Km (R)-malate 301 µM, (2R,3S)-3-isopropylmalate 11 µM, NAD+ 321 µM, (2R,3S)-3-isopropylmalate 105 µM; kcat (R)-malate 0.41 /s, (2R,3S)-3-isopropylmalate 12 /s; evidence: experimental, PMID 9003442, 32412093. Note: The kMs listed below were determined at 40° C, as was the kcat value of 69/s [PMID 9003442].
   enzyme: 3-isopropylmalate dehydrogenase (decarboxylating), encoded by dmlA (b1800); Km NAD+ 70 µM, (2R,3S)-3-isopropylmalate 24 µM; kcat (2R,3S)-3-isopropylmalate 0.102 /s; evidence: experimental, PMID 25160617
9. H+ + (2S)-2-isopropyl-3-oxosuccinate => 4-methyl-2-oxopentanoate + CO2 (spontaneous)
   part of the overall reaction (2R,3S)-3-isopropylmalate + NAD+ => 4-methyl-2-oxopentanoate + CO2 + NADH
   enzyme: 3-isopropylmalate dehydrogenase, encoded by leuB (b0073); cofactors: Mg2+, Mn2+; Km (R)-malate 301 µM, (2R,3S)-3-isopropylmalate 11 µM, NAD+ 321 µM, (2R,3S)-3-isopropylmalate 105 µM; kcat (R)-malate 0.41 /s, (2R,3S)-3-isopropylmalate 12 /s; evidence: experimental, PMID 9003442, 32412093. Note: The kMs listed below were determined at 40° C, as was the kcat value of 69/s [PMID 9003442].
   enzyme: 3-isopropylmalate dehydrogenase (decarboxylating), encoded by dmlA (b1800); Km NAD+ 70 µM, (2R,3S)-3-isopropylmalate 24 µM; kcat (2R,3S)-3-isopropylmalate 0.102 /s; evidence: experimental, PMID 25160617
10. 4-methyl-2-oxopentanoate + L-glutamate <=> L-leucine + 2-oxoglutarate (EC 2.6.1.6, 2.6.1.42)
   enzyme: leucine aminotransferase, encoded by tyrB (b4054); cofactors: pyridoxal 5'-phosphate; inhibited by L-tyrosine, L-leucine, 3-methyl-2-oxobutanoate; evidence: experimental, PMID 361681
   enzyme: leucine transaminase, encoded by ilvE (b3770); cofactors: pyridoxal 5'-phosphate; Km 4-methyl-2-oxopentanoate 560 µM, 2-oxoglutarate 1280 µM, L-leucine 580 µM; evidence: experimental, PMID 378964
11. L-threonine => (2Z)-2-aminobut-2-enoate + H2O
   part of the overall reaction L-threonine => 2-oxobutanoate + ammonium
   enzyme: threonine deaminase, encoded by ilvA (b3772); cofactors: pyridoxal 5'-phosphate; activated by L-valine; inhibited by D-cysteine, L-cysteine, isoleucine tetrazole, L-leucine, L-isoleucine; Km L-threonine 8000 µM; evidence: experimental, PMID 4573981, 11527960. Note: Inhibition by cysteine is partially competitive with respect to threonine [PMID 7007336].
   enzyme: threonine dehydratase, encoded by tdcB (b3117); cofactors: pyridoxal 5'-phosphate; activated by AMP (allosteric); inhibited by glyoxylate, D-threonine (competitive), a 2-oxo acid, pyruvate, 2-oxobutanoate (competitive), D-serine (competitive); Km L-threonine 70000 µM, L-threonine 11000 µM; evidence: experimental, PMID 4889010, 378926, 6751404. Note: In the absence of the activator AMP, the reported Km for L-threonine rises to 90 mM [PMID 4889010]. Similarly, in another study a Km of 4.55 mM has been reported for L-threonine in the presence of AMP, and a Km of 102 mM in the absence of AMP [PMID 4865701].  Using partially purified protein, a Km for L-threonine of 4.2 mM has been reported [PMID 14285512].  The optimal pH for this enzymatic reaction is not a range, but rather a bimodal distribution, with optimal activity peaks at pH 8 and pH 9.5 [PMID 14285512].  This reaction is irreversible in the presence of the activator AMP. AMP also prevents inhibition by α-ketobutyrate [PMID 4346334].
12. (2Z)-2-aminobut-2-enoate => 2-iminobutanoate (spontaneous)
   part of the overall reaction O-succinyl-L-homoserine + H2O => H+ + 2-oxobutanoate + succinate + ammonium
   enzyme: O-succinylhomoserine lyase, encoded by metB (b3939); Km O-succinyl-L-homoserine 330 µM; evidence: experimental, PMID 2405903, 14503880. Note: This γ-elimination (deamination) reaction occurs in the absence of L-cysteine. O-succinyl-L-homoserine is hydrolyzed to succinate, ammonia and 2-oxobutanoate (α-ketobutyrate) [PMID 2405903, 14503880].
13. 2-iminobutanoate + H2O => 2-oxobutanoate + ammonium (EC 3.5.99.10; spontaneous)
   enzyme: 2-iminobutanoate/2-iminopropanoate deaminase, encoded by ridA (b4243); evidence: experimental, PMID 23696645
   follows step 11
14. H+ + pyruvate + 2-oxobutanoate => (S)-2-aceto-2-hydroxybutanoate + CO2 (EC 2.2.1.6)
   enzyme: acetohydroxybutanoate synthase, encoded by ilvM (b3769) + ilvG (G8221); cofactors: FAD, thiamine diphosphate; inhibited by L-valine, L-leucine; evidence: experimental, PMID 9581571
   enzyme: acetohydroxybutanoate synthase, encoded by ilvN (b3670) + ilvB (b3671); cofactors: thiamine diphosphate, FAD, Mg2+; inhibited by L-valine, L-lysine; evidence: experimental, PMID 370104. Note: The Ki for L-valine is 0.1 mM [PMID 370104].
   enzyme: acetohydroxybutanoate synthase, encoded by ilvH (b0078) + ilvI (b0077); cofactors: thiamine diphosphate, Mg2+, FAD; inhibited by L-leucine, L-valine; Km pyruvate 7600 µM; evidence: experimental, PMID 2675968
   follows step 11
15. H+ + (S)-2-aceto-2-hydroxybutanoate + NADPH => (R)-2,3-dihydroxy-3-methylpentanoate + NADP+ (EC 1.1.1.86)
   enzyme: (R)-2,3-dihydroxy-3-methylpentanoate:NADP+ oxidoreductase (isomerizing), encoded by ilvC (b3774); Km (S)-2-aceto-2-hydroxybutanoate 2 µM; evidence: experimental, PMID 4562389, 13759955, 2189496
16. (R)-2,3-dihydroxy-3-methylpentanoate => (S)-3-methyl-2-oxopentanoate + H2O (EC 4.2.1.9)
   enzyme: 2,3-dihydroxy-3-methylvalerate hydro-lyase, encoded by ilvD (b3771); cofactors: [4Fe-4S] iron-sulfur cluster; inhibited by p-chloromercuribenzoate, NaF; evidence: experimental, PMID 13727223
17. (S)-3-methyl-2-oxopentanoate + L-glutamate <=> L-isoleucine + 2-oxoglutarate (EC 2.6.1.42)
   enzyme: isoleucine transaminase, encoded by ilvE (b3770); cofactors: pyridoxal 5'-phosphate; Km (S)-3-methyl-2-oxopentanoate 100 µM, 2-oxoglutarate 1280 µM, L-isoleucine 520 µM; evidence: experimental, PMID 378964

Genes (19): ilvH, ilvI, ilvN, ilvB, ilvM, ilvG, ilvC, ilvD, ilvE, leuA, leuD, leuC, leuB, dmlA, tyrB, ilvA, tdcB, metB, ridA

Pathway name: superpathway of branched chain amino acid biosynthesis

Identifier: BRANCHED-CHAIN-AA-SYN-PWY
Synonyms: superpathway of L-leucine, L-valine, and L-isoleucine biosynthesis
Pathway class: Individual Amino Acids Biosynthesis
Sub-pathways: L-valine biosynthesis; L-isoleucine biosynthesis I (from threonine); L-leucine biosynthesis
Linked pathways: 3-methyl-2-oxobutanoate -> phosphopantothenate biosynthesis I
Evidence: experimental

Summary:
About this Superpathway

A number of shared enzymes connect the biosynthesis pathways for the three branched chain amino acids L-leucine, L-isoleucine and L-valine. How the cell regulates these pathways to produce branched chain amino acids in the required amounts has presented a challenging puzzle.

Pathway Architecture and Feedback Inhibition. The isoleucine and valine pathways carry out homologous reactions catalyzed by an acetolactate synthase (ALS), a ketol acid reductoisomerase, a dihydroxyacid dehydratase and a transaminase. The first enzyme of isoleucine synthesis, threonine deaminase, liberates 2-oxobutanoate which is condensed by ALS with pyruvate to form (S)-2-aceto-2-hydroxybutanoate. From 3-methyl-2-oxobutanoate, the last intermediate in the valine pathway, the biosynthesis of leucine and pantothenate commences. As expected, the first enzyme of isoleucine biosynthesis and the first enzyme of leucine biosynthesis are allosterically inhibited by the respective pathway end-products. Flux to pantothenate is quantitatively insignificant; thus it may not be so surprising that feedback inhbition of this pathway is not at the first step of pantothenate synthesis but rather at the much later pantothenate kinase reaction whose inhibition spares energy in the form of ATP [PMID 2842294]. Thus control of flux by allosteric inhibition is straightforward for the superpathway except for control of ALS activity.

Multiple ALS Isozymes. In E. coli and Salmonella, three operons each specify a heteromeric ALS. ilvBN specifies ALS I, ilvGMof the ilvGMEDA operon encodes ALS II, and ilvIH are the structural genes for ALS III.

In E. coli K-12 ALS II is inactive due to a frameshift mutation in ilvG, that has polarity effects upon downstream operon gene expression [PMID 3315862], while a mutation in the LT2 strain of Salmonella typhimurium prevents production of an active ALS III [PMID 7557326]. Other E. coli strains (e.g. the B strain) express a functional ALS II [PMID 22632713], while natural Salmonella typhimurium isolates express ALS III. Thus it is believed that all three enzymes of ALS were expressed in the initial K-12 and LT2 isolates; domestication of these model organisms led to inactivation of ilvG and ilvIH.

ALS Isozyme Specificities. A specificity parameter R has been used to characterize the abilities of isozymes to contribute to acetolactate and acetohydroxybutyrate formation. R is defined as the velocity of acetohydroxybutyrate x [pyruvate] x (velocity of acetolactae formation x [2-ketobutyrate])-1. Note that in cells growing on glucose the concentration of pyruvate exceeds that of 2-ketobutyrate by a factor of about 100. [PMID 3301814]

The R parameter for ALS I is 1 indicating that ALS I predominantly (>98%) makes acetolactate rather than acetohydroxybutyrate in vivo. [PMID 3301814] Thus ALS I can be considered a mono-functional isozyme that is under normal physiological conditions only capable of acetolactate synthesis required in the path to valine (as well as leucine and pantothenate), while ALS II and ALS III are bifunctional enzymes capable of making both acetohydroxybutyrate and acetolactate leading to, respectively, isoleucine and the troika of valine, leucine and pantothenate [PMID 26443574]. 

Allosteric Inhibition of ALS Isozymes. ALS I and III are feedback inhibited in an allosteric manner by valine. ALS II however is not subject to feedback inhibition. The lack of feedback inhibition and bi-functionality in both acetolactate and acetohydroxybutyrate synthesis suggests that ALS II can be considered the second, feedback insensitive enzyme of the isoleucine biosynthetic pathway while also contributing to valine synthesis; a parallel argument suggests that ALS I is the mono-functional first enzyme specific to valine synthesis and hence subject to allosteric inhibition by the end-product valine.

Varied transcriptional control of ALS isozyme formation. This has been reviewed. [PMID 26443574] ALS I transcription is controlled by attenuation; its leader peptide is MTTSMLNAKLLPTAPSAAVVVVRVVVVVGNAP. This peptide contains L and V but not I; thus valyl- and leucyl-tRNA control ALS I expression. This is consistent with the physiological role of ALS I being to supply acetolactate but not acetohydroxybutyrate. 

The ilvGMEDA operon has long been known to be controlled by the levels of all three branched chain amino acids, a control originally termed multivalent repression. The means of this control was clarified; this operon's transcription is controlled by a classic attentuation mechanism. The leader peptide involved in attenuation of the ALS II-specifying ilvGMEDA operon is MTALLRVISLVVISVVVIIIPPCGAALGRGKA; note that the attenuation leader peptide synthesis is dependent upon valyl-, leucyl- and isoleucyl-tRNA, emphasizing the roles of the ilvGMEDA operon gene products in flux to all three branched chain amino acids.

ALS III transcription is subject to control by the global regulator LRP, the leucine regulatory protein. LRP activates ilvIH transcription; leucine antagonizes LRP's ability to activate expression of this operon. Here, the specific control by leucine is at odds with the isozyme's ability to support vigorous production of all three branched chain amino acids. Perhaps this supports the thought that LRP is a sensor of overall nutritional status via its interaction with the amino acids leucine and alanine.
